Candidate Homo sapiens genes, from OCR of the figure and alias matching: CD4, HAMP, IFNG, BMP6, SMAD4, SMAD5, SMAD1, HEPH, STAT3, TF, LCN2, CD163, EGF, IL1B

Caption: Iron handling in the tumor microenvironment. Tumor microenvironment compartments play a critical role in controlling iron metabolism. Inflammatory cytokines upregulate Lcn2 via NF-κB pathway. After releasing out of the cell, Lcn2 sequesters iron and stabilize MMP-9, promoting cell survival and matrix degradation leading to EMT. M2 macrophages are major sites of taking up, metabolizing, storing, and exporting iron. They supply iron to accelerate tumor growth by multiple transport pathways. Tumor-associated fibroblasts contribute to hepcidin induction via paracrine IL-6/BMP/SMAD signaling. Circulating T cells has accumulated H-ferritin to maintain proper immune functions. Th1 cells and NKT cells can secret cytokines like IFN-γ and TNF to the environment, which increase DMT1 whereas decrease FPN level, thus resulting in iron sequestration in the MPS. Tumor-associated fibroblasts induce hepcidin expression via paracrine IL-6-BMP-SMAD signaling. Lcn2, Lipocalin 2; NF-κB, nuclear factor kappa-light-chain-enhancer of activated B cells; MMP-9, matrix metalloproteinases-9; EMT, epithelial-mesenchymal transition; IL-6, interleukin-6; NKT, natural killer T cells; IFN—γ, interferon-γ; TNF, tumor necrosis factor; FPN, ferroportin; MPS, mononuclear phagocyte system.
Paper: Iron Metabolism in Cancer. Yafang Wang, et al. Int J Mol Sci. 2019 Jan;20(1):95. PMC6337236, F2
Pathway figure: Iron handling in the tumor microenvironment
